PPHLN1 (periphilin 1)
Signalling relations curated in SPIKE. Organism: Homo sapiens.

- Interacts with: TOMM20 (IP) [PMID 16169070]; VIM (IP) [PMID 15383276, 16713569]; PPL (IP) [PMID 16713569]